# [3H]alniditan
Type: synthetic organic

Targets:
5-HT1B receptor [HTR1B] (agonist, full agonist; pKd 8.6-9.0; human; PMID 9605573)
5-HT1D receptor [HTR1D] (agonist, full agonist; pKd 8.8-8.9; human; PMID 9605573)